def6a (ZFIN:ZDB-GENE-040426-1246)
GO-CAM causal activity model. Organism: Danio rerio.

Annotated activities:
- def6a acts causally upstream of or within convergent extension [mutant phenotype: PMID 24177263]
- def6a acts causally upstream of or within convergent extension involved in gastrulation [mutant phenotype: PMID 22039507]
- def6a acts causally upstream of or within cell migration involved in gastrulation [mutant phenotype: PMID 22039507]